Pathway: L-arginine biosynthesis
Organism: Bradyrhizobium sp. (strain BTAi1 / ATCC BAA-1182)

Class: Amino-acid biosynthesis

Sub-pathway: L-arginine from L-ornithine and carbamoyl phosphate
Step 2 of 3: Argininosuccinate synthase, gene argG (BBta_0238), UniProt A5E8P0, EC 6.3.4.5
  L-citrulline + L-aspartate + ATP = 2-(N(omega)-L-arginino)succinate + AMP + diphosphate + H(+) [RHEA:10932]
  Location: Cytoplasm
  Evidence for the pathway: by sequence model
Step 3 of 3: Argininosuccinate lyase, gene argH (BBta_1145), UniProt A5EB50, EC 4.3.2.1
  2-(N(omega)-L-arginino)succinate = fumarate + L-arginine [RHEA:24020]
  Location: Cytoplasm
  Evidence for the pathway: by sequence model

Sub-pathway: N(2)-acetyl-L-ornithine from L-glutamate
Step 2 of 4: Acetylglutamate kinase, gene argB (BBta_7329), UniProt A5ESP9, EC 2.7.2.8
  N-acetyl-L-glutamate + ATP = N-acetyl-L-glutamyl 5-phosphate + ADP [RHEA:14629]
  Location: Cytoplasm
  Evidence for the pathway: by sequence model
Step 3 of 4: N-acetyl-gamma-glutamyl-phosphate reductase, gene argC (BBta_1151), UniProt A5EB56, EC 1.2.1.38
  N-acetyl-L-glutamate 5-semialdehyde + phosphate + NADP(+) = N-acetyl-L-glutamyl 5-phosphate + NADPH + H(+) [RHEA:21588]
  Location: Cytoplasm
  Function: Catalyzes the NADPH-dependent reduction of N-acetyl-5-glutamyl phosphate to yield N-acetyl-L-glutamate 5-semialdehyde.
  Evidence for the pathway: by sequence model
